Organism: Homo sapiens
Source: miRTarBase
Content: experimentally tested microRNA to target interactions; genes are those of the organism named

Weak evidence from HITS-CLIP, PMID 19536157 (9):
- RNF125 (ring finger protein 125)
- PAX6 (paired box 6)
- SIT1 (signaling threshold regulating transmembrane adaptor 1)
- PEX11A (peroxisomal biogenesis factor 11 alpha)
- VHLL (VHL like)
- MTHFD1L (methylenetetrahydrofolate dehydrogenase (NADP+ dependent) 1 like)
- CRCP (CGRP receptor component)
- FNDC3B (fibronectin type III domain containing 3B)
- CHST4 (carbohydrate sulfotransferase 4)

Weak evidence from HITS-CLIP, PMID 23824327 (28):
- AGMO (alkylglycerol monooxygenase)
- BACH2 (BACH transcriptional regulator 2)
- C2CD2L (C2CD2 like)
- CFAP65 (cilia and flagella associated protein 65)
- CREB1 (cAMP responsive element binding protein 1)
- CSRP1 (cysteine and glycine rich protein 1)
- DEPTOR (DEP domain containing MTOR interacting protein)
- EXPH5 (exophilin 5)
- FNBP1 (formin binding protein 1)
- GALNT1 (polypeptide N-acetylgalactosaminyltransferase 1)
- GATAD1 (GATA zinc finger domain containing 1)
- GUF1 (GTP binding elongation factor GUF1)
- HSPA6 (heat shock protein family A (Hsp70) member 6)
- KCNB1 (potassium voltage-gated channel subfamily B member 1)
- KIAA1210 (KIAA1210)
- LMBR1 (limb development membrane protein 1)
- MICA (MHC class I polypeptide-related sequence A)
- MSRB1 (methionine sulfoxide reductase B1)
- NEK9 (NIMA related kinase 9)
- NPTX1 (neuronal pentraxin 1)
- OLFML2A (olfactomedin like 2A)
- RAPGEF1 (Rap guanine nucleotide exchange factor 1)
- RESF1 (retroelement silencing factor 1)
- SH3PXD2A (SH3 and PX domains 2A)
- SLC35B3 (solute carrier family 35 member B3)
- TNR (tenascin R)
- VCAM1 (vascular cell adhesion molecule 1)
- ZNF800 (zinc finger protein 800)

Weak evidence from HITS-CLIP, PMID 27418678 (1):
- ACTC1 (actin alpha cardiac muscle 1)

Weak evidence from PAR-CLIP, PMID 20371350 (4):
BAK1, CCNB1, HMGN4, MRPL49

Weak evidence from PAR-CLIP, PMID 21572407 (6):
- CNBP (CCHC-type zinc finger nucleic acid binding protein)
- DNAH10OS (dynein axonemal heavy chain 10 opposite strand)
- NFIA (nuclear factor I A)
- ORMDL3 (ORMDL sphingolipid biosynthesis regulator 3)
- TMOD2 (tropomodulin 2)
- ZBTB44 (zinc finger and BTB domain containing 44)

Weak evidence from PAR-CLIP, PMID 22012620 (8):
- APOBEC3D (apolipoprotein B mRNA editing enzyme catalytic subunit 3D)
- BMP2K (BMP2 inducible kinase)
- CCSER2 (coiled-coil serine rich protein 2)
- EPHX4 (epoxide hydrolase 4)
- ICMT (isoprenylcysteine carboxyl methyltransferase)
- SERPINE1 (serpin family E member 1)
- SHISA9 (shisa family member 9)
- SKIDA1 (SKI/DACH domain containing 1)

Weak evidence from PAR-CLIP, PMID 22100165 (1):
LIMD2

Weak evidence from PAR-CLIP, PMID 23446348 (2):
- DMXL1 (Dmx like 1)
- MTRNR2L7 (MT-RNR2 like 7 (pseudogene))

Weak evidence from PAR-CLIP, PMID 23592263 (6):
BAZ2B G3BP1 KIAA1586 MDM2 NUFIP2 SLC33A1

Weak evidence from PAR-CLIP, PMID 23708386 (1):
- PAQR7 (progestin and adipoQ receptor family member 7)

Weak evidence from PAR-CLIP, PMID 26701625 (3):
B4GALT2, CBS, METTL2B

Weak evidence from PAR-CLIP, PMID 27292025 (9):
UQCR11 ALDOA KNTC1 STX3 ZNF699 COL9A2 RILPL1 POLM FSD1L

microRNA: hsa-miR-3145-5p
